Causal activity model. Organism: Mus musculus.

1. activity of Naglu [PMID 18325808]
   is causally upstream of or within step 2 (gene expression) [PMID 18325808]

2. gene expression
   input: Crmp1 [PMID 18325808]

3. activity of Naglu [PMID 18325808]
   is causally upstream of or within step 4 (protein processing) [PMID 18325808]

4. protein processing
   input: Crmp1 [PMID 18325808]

Gene products: Crmp1, Naglu

Model: Naglu mouse PMID:18325808